Organism: Pseudothermotoga lettingae (strain ATCC BAA-301 / DSM 14385 / NBRC 107922 / TMO) (Thermotoga lettingae)

Member: Formate--tetrahydrofolate ligase, gene fhs (Tlet_1513), UniProt A8F7D5, EC 6.3.4.3
  (6S)-5,6,7,8-tetrahydrofolate + formate + ATP = (6R)-10-formyltetrahydrofolate + ADP + phosphate [RHEA:20221]
  Evidence for the pathway: by sequence model
Member: Bifunctional protein FolD, gene folD (Tlet_1514), UniProt A8F7D6, EC 1.5.1.5, 3.5.4.9
  (6R)-5,10-methylene-5,6,7,8-tetrahydrofolate + NADP(+) = (6R)-5,10-methenyltetrahydrofolate + NADPH [RHEA:22812]
  (6R)-5,10-methenyltetrahydrofolate + H2O = (6R)-10-formyltetrahydrofolate + H(+) [RHEA:23700]
  Function: Catalyzes the oxidation of 5,10-methylenetetrahydrofolate to 5,10-methenyltetrahydrofolate and then the hydrolysis of 5,10-methenyltetrahydrofolate to 10-formyltetrahydrofolate.
  Evidence for the pathway: by sequence model
Member: Serine hydroxymethyltransferase, gene glyA (Tlet_0763), UniProt A8F595, EC 2.1.2.1
  (6R)-5,10-methylene-5,6,7,8-tetrahydrofolate + glycine + H2O = (6S)-5,6,7,8-tetrahydrofolate + L-serine [RHEA:15481]
  Cofactors: pyridoxal 5'-phosphate
  Location: Cytoplasm
  Evidence for the pathway: by sequence model

Pathway: tetrahydrofolate interconversion (one-carbon metabolism) in Pseudothermotoga lettingae (strain ATCC BAA-301 / DSM 14385 / NBRC 107922 / TMO) (Thermotoga lettingae).
